S-adenosyl-L-methionine biosynthesis in Cereibacter sphaeroides (strain ATCC 17023 / DSM 158 / JCM 6121 / CCUG 31486 / LMG 2827 / NBRC 12203 / NCIMB 8253 / ATH 2.4.1.) (Rhodobacter sphaeroides)

Class: Amino-acid biosynthesis

Sub-pathway: S-adenosyl-L-methionine from L-methionine
Step 1 of 1: S-adenosylmethionine synthase, gene metK (RHOS4_36300), UniProt Q3IW86, EC 2.5.1.6
  L-methionine + ATP + H2O = S-adenosyl-L-methionine + phosphate + diphosphate [RHEA:21080]
  Cofactors: Mg(2+), K(+)
  Location: Cytoplasm
  Evidence for the pathway: by sequence model
